# hsa-miR-548at-3p

Organism: Homo sapiens
Source: DIANA-TarBase

Experimentally supported targets (15):
ARMC8, ATRX, BCS1L, GPATCH11, GTF3C1, HECTD1, HNRNPA2B1, NUP98, PDIA5, PRPF19, PTEN, SERINC1, TCF25, TRIM66, ZBTB39
